Kinase: Csnk2b (casein kinase 2 beta)
Species: Rattus norvegicus
Database: PhosphoSitePlus kinase-substrate dataset
Notation: residue and position, then seven residues on each side, with modifiable residues in lower case

Substrates (1):
- Dlg3 (discs large MAGUK scaffold protein 3): S632 KGVTSNTsDSESSSK (in vivo, human kinase)
